1-Methyl-3-isobutylxanthine (part 7 of 34)
Homo sapiens, Comparative Toxicogenomics Database, MeSH D015056

- [INS protein co-treated with 1-Methyl-3-isobutylxanthine co-treated with Dexamethasone co-treated with Rosiglitazone] results in increased expression of CIDEA mRNA (PMID 31596606)
- [acetyl methyl tetramethyl tetralin co-treated with Biotin co-treated with Pantothenic Acid co-treated with Dexamethasone co-treated with INS1 protein co-treated with 1-Methyl-3-isobutylxanthine co-treated with Thyroxine co-treated with TF protein] results in increased expression of CIDEC mRNA (PMID 34323617)
- [INS protein co-treated with Dexamethasone co-treated with 1-Methyl-3-isobutylxanthine co-treated with Indomethacin] results in increased expression of CIDEC mRNA (PMID 28628672)
- [quinoxyfen co-treated with Biotin co-treated with Pantothenic Acid co-treated with Dexamethasone co-treated with INS1 protein co-treated with 1-Methyl-3-isobutylxanthine co-treated with Thyroxine co-treated with TF protein] results in increased expression of CIDEC mRNA (PMID 34323617)
- [Rosiglitazone co-treated with 1-Methyl-3-isobutylxanthine co-treated with Dexamethasone co-treated with Indomethacin co-treated with INS protein] results in increased expression of CIDEC mRNA (PMID 23086663)
- [triflumizol co-treated with 1-Methyl-3-isobutylxanthine co-treated with Dexamethasone co-treated with Indomethacin co-treated with INS protein] results in increased expression of CIDEC mRNA (PMID 23086663)
- [INS protein co-treated with Dexamethasone co-treated with 1-Methyl-3-isobutylxanthine co-treated with Indomethacin] results in increased expression of CIDECP1 mRNA (PMID 28628672)
- [INS protein co-treated with Dexamethasone co-treated with 1-Methyl-3-isobutylxanthine co-treated with Indomethacin co-treated with bisphenol A] results in increased expression of CILP mRNA (PMID 28628672)
- [INS protein co-treated with Dexamethasone co-treated with 1-Methyl-3-isobutylxanthine co-treated with Indomethacin] results in increased expression of CILP mRNA (PMID 28628672)
- [INS protein co-treated with Dexamethasone co-treated with 1-Methyl-3-isobutylxanthine co-treated with Indomethacin co-treated with bisphenol S] results in increased expression of CINP mRNA (PMID 28628672)
- [INS protein co-treated with Dexamethasone co-treated with 1-Methyl-3-isobutylxanthine co-treated with Indomethacin] results in increased expression of CITED4 mRNA (PMID 28628672)
- [INS protein co-treated with Dexamethasone co-treated with 1-Methyl-3-isobutylxanthine co-treated with Indomethacin co-treated with bisphenol F] results in increased expression of CIZ1 mRNA (PMID 28628672)
- [INS protein co-treated with Dexamethasone co-treated with 1-Methyl-3-isobutylxanthine co-treated with Indomethacin co-treated with bisphenol S] results in decreased expression of CKAP4 mRNA (PMID 28628672)
- [INS protein co-treated with Dexamethasone co-treated with 1-Methyl-3-isobutylxanthine co-treated with Indomethacin co-treated with bisphenol F] results in decreased expression of CKAP5 mRNA (PMID 28628672)
- [INS protein co-treated with Dexamethasone co-treated with 1-Methyl-3-isobutylxanthine co-treated with Indomethacin co-treated with bisphenol A] results in increased expression of CKB mRNA (PMID 28628672)
- [INS protein co-treated with Dexamethasone co-treated with 1-Methyl-3-isobutylxanthine co-treated with Indomethacin co-treated with bisphenol A] results in increased expression of CKLF mRNA (PMID 28628672)
- [INS protein co-treated with Dexamethasone co-treated with 1-Methyl-3-isobutylxanthine co-treated with Indomethacin] results in increased expression of CKMT1A mRNA (PMID 28628672)
- [INS protein co-treated with Dexamethasone co-treated with 1-Methyl-3-isobutylxanthine co-treated with Indomethacin co-treated with bisphenol A] results in decreased expression of CKMT2 mRNA (PMID 28628672)
- [INS protein co-treated with Dexamethasone co-treated with 1-Methyl-3-isobutylxanthine co-treated with Indomethacin co-treated with bisphenol F] results in decreased expression of CKMT2 mRNA (PMID 28628672)
- [INS protein co-treated with Dexamethasone co-treated with 1-Methyl-3-isobutylxanthine co-treated with Indomethacin co-treated with bisphenol A] results in increased expression of CKS1B mRNA (PMID 28628672)
- [INS protein co-treated with Dexamethasone co-treated with 1-Methyl-3-isobutylxanthine co-treated with Indomethacin co-treated with bisphenol F] results in increased expression of CLBA1 mRNA (PMID 28628672)
- [INS protein co-treated with Dexamethasone co-treated with 1-Methyl-3-isobutylxanthine co-treated with Indomethacin co-treated with bisphenol A] results in decreased expression of CLCF1 mRNA (PMID 28628672)
- [INS protein co-treated with Dexamethasone co-treated with 1-Methyl-3-isobutylxanthine co-treated with Indomethacin co-treated with bisphenol A] results in decreased expression of CLCN1 mRNA (PMID 28628672)
- [INS protein co-treated with Dexamethasone co-treated with 1-Methyl-3-isobutylxanthine co-treated with Indomethacin co-treated with bisphenol F] results in increased expression of CLCN7 mRNA (PMID 28628672)
- [INS protein co-treated with Dexamethasone co-treated with 1-Methyl-3-isobutylxanthine co-treated with Indomethacin co-treated with bisphenol A] results in increased expression of CLDN7 mRNA (PMID 28628672)
- [INS protein co-treated with Dexamethasone co-treated with 1-Methyl-3-isobutylxanthine co-treated with Indomethacin co-treated with bisphenol F] results in increased expression of CLDND2 mRNA (PMID 28628672)
- [INS protein co-treated with Dexamethasone co-treated with 1-Methyl-3-isobutylxanthine co-treated with Indomethacin co-treated with bisphenol S] results in increased expression of CLDND2 mRNA (PMID 28628672)
- [INS protein co-treated with Dexamethasone co-treated with 1-Methyl-3-isobutylxanthine co-treated with Indomethacin co-treated with bisphenol A] results in decreased expression of CLEC18B mRNA (PMID 28628672)
- [INS protein co-treated with Dexamethasone co-treated with 1-Methyl-3-isobutylxanthine co-treated with Indomethacin co-treated with bisphenol A] results in increased expression of CLEC3B mRNA (PMID 28628672)
- [INS protein co-treated with Dexamethasone co-treated with 1-Methyl-3-isobutylxanthine co-treated with Indomethacin] results in increased expression of CLEC3B mRNA (PMID 28628672)
- [INS protein co-treated with Dexamethasone co-treated with 1-Methyl-3-isobutylxanthine co-treated with Indomethacin co-treated with bisphenol S] results in decreased expression of CLEC4A mRNA (PMID 28628672)
- [Dexamethasone co-treated with 8-Bromo Cyclic Adenosine Monophosphate co-treated with 1-Methyl-3-isobutylxanthine] results in increased expression of CLIC3 mRNA (PMID 16997883)
- [INS protein co-treated with Dexamethasone co-treated with 1-Methyl-3-isobutylxanthine co-treated with Indomethacin co-treated with bisphenol A] results in decreased expression of CLIC4 mRNA (PMID 28628672)
- [INS protein co-treated with Dexamethasone co-treated with 1-Methyl-3-isobutylxanthine co-treated with Indomethacin co-treated with bisphenol F] results in decreased expression of CLIC4 mRNA (PMID 28628672)
- [INS protein co-treated with Dexamethasone co-treated with 1-Methyl-3-isobutylxanthine co-treated with Indomethacin co-treated with bisphenol S] results in increased expression of CLIP2 mRNA (PMID 28628672)
- [INS protein co-treated with Dexamethasone co-treated with 1-Methyl-3-isobutylxanthine co-treated with Indomethacin co-treated with bisphenol S] results in decreased expression of CLK1 mRNA (PMID 28628672)
- [INS protein co-treated with Dexamethasone co-treated with 1-Methyl-3-isobutylxanthine co-treated with Indomethacin co-treated with bisphenol A] results in decreased expression of CLMN mRNA (PMID 28628672)
- [INS protein co-treated with Dexamethasone co-treated with 1-Methyl-3-isobutylxanthine co-treated with Indomethacin co-treated with bisphenol S] results in decreased expression of CLMN mRNA (PMID 28628672)
- [INS protein co-treated with Dexamethasone co-treated with 1-Methyl-3-isobutylxanthine co-treated with Indomethacin] results in increased expression of CLMN mRNA (PMID 28628672)
- [INS protein co-treated with Dexamethasone co-treated with 1-Methyl-3-isobutylxanthine co-treated with Indomethacin co-treated with bisphenol A] results in increased expression of CLMP mRNA (PMID 28628672)
- [INS protein co-treated with Dexamethasone co-treated with 1-Methyl-3-isobutylxanthine co-treated with Indomethacin co-treated with bisphenol F] results in decreased expression of CLP1 mRNA (PMID 28628672)
- [INS protein co-treated with Dexamethasone co-treated with 1-Methyl-3-isobutylxanthine co-treated with Indomethacin co-treated with bisphenol F] results in increased expression of CLSTN1 mRNA (PMID 28628672)
- [INS protein co-treated with Dexamethasone co-treated with 1-Methyl-3-isobutylxanthine co-treated with Indomethacin co-treated with bisphenol A] results in increased expression of CLSTN2 mRNA (PMID 28628672)
- [INS protein co-treated with Dexamethasone co-treated with 1-Methyl-3-isobutylxanthine co-treated with Indomethacin co-treated with bisphenol A] results in increased expression of CMSS1 mRNA (PMID 28628672)
- [INS protein co-treated with Dexamethasone co-treated with 1-Methyl-3-isobutylxanthine co-treated with Indomethacin co-treated with bisphenol F] results in increased expression of CMSS1 mRNA (PMID 28628672)
- [INS protein co-treated with Dexamethasone co-treated with 1-Methyl-3-isobutylxanthine co-treated with Indomethacin co-treated with bisphenol A] results in increased expression of CMTM3 mRNA (PMID 28628672)
- [INS protein co-treated with Dexamethasone co-treated with 1-Methyl-3-isobutylxanthine co-treated with Indomethacin co-treated with bisphenol A] results in increased expression of CNBP mRNA (PMID 28628672)
- [INS protein co-treated with Dexamethasone co-treated with 1-Methyl-3-isobutylxanthine co-treated with Indomethacin co-treated with bisphenol F] results in increased expression of CNBP mRNA (PMID 28628672)
- [INS protein co-treated with Dexamethasone co-treated with 1-Methyl-3-isobutylxanthine co-treated with Indomethacin co-treated with bisphenol F] results in decreased expression of CNDP2 mRNA (PMID 28628672)
- [INS protein co-treated with Dexamethasone co-treated with 1-Methyl-3-isobutylxanthine co-treated with Indomethacin co-treated with bisphenol S] results in decreased expression of CNDP2 mRNA (PMID 28628672)
- [INS protein co-treated with Dexamethasone co-treated with 1-Methyl-3-isobutylxanthine co-treated with Indomethacin] results in decreased expression of CNN1 mRNA (PMID 28628672)
- [INS protein co-treated with Dexamethasone co-treated with 1-Methyl-3-isobutylxanthine co-treated with Indomethacin co-treated with bisphenol F] results in increased expression of CNN3 mRNA (PMID 28628672)
- [INS protein co-treated with Dexamethasone co-treated with 1-Methyl-3-isobutylxanthine co-treated with Indomethacin co-treated with bisphenol S] results in increased expression of CNN3 mRNA (PMID 28628672)
- [INS protein co-treated with Dexamethasone co-treated with 1-Methyl-3-isobutylxanthine co-treated with Indomethacin co-treated with bisphenol S] results in decreased expression of CNOT11 mRNA (PMID 28628672)
- [INS protein co-treated with Dexamethasone co-treated with 1-Methyl-3-isobutylxanthine co-treated with Indomethacin co-treated with bisphenol F] results in increased expression of CNOT4 mRNA (PMID 28628672)
- [INS protein co-treated with Dexamethasone co-treated with 1-Methyl-3-isobutylxanthine co-treated with Indomethacin co-treated with bisphenol A] results in increased expression of CNOT8 mRNA (PMID 28628672)
- [INS protein co-treated with Dexamethasone co-treated with 1-Methyl-3-isobutylxanthine co-treated with Indomethacin co-treated with bisphenol A] results in increased expression of CNPY3 mRNA (PMID 28628672)
- [INS protein co-treated with Dexamethasone co-treated with 1-Methyl-3-isobutylxanthine co-treated with Indomethacin co-treated with bisphenol A] results in increased expression of CNPY4 mRNA (PMID 28628672)
- [INS protein co-treated with Dexamethasone co-treated with 1-Methyl-3-isobutylxanthine co-treated with Indomethacin co-treated with bisphenol F] results in decreased expression of CNR1 mRNA (PMID 28628672)
- [INS protein co-treated with Dexamethasone co-treated with 1-Methyl-3-isobutylxanthine co-treated with Indomethacin] results in increased expression of CNR1 mRNA (PMID 28628672)
- [INS protein co-treated with Dexamethasone co-treated with 1-Methyl-3-isobutylxanthine co-treated with Indomethacin co-treated with bisphenol F] results in increased expression of COA3 mRNA (PMID 28628672)
- [INS protein co-treated with Dexamethasone co-treated with 1-Methyl-3-isobutylxanthine co-treated with Indomethacin co-treated with bisphenol A] results in increased expression of COA5 mRNA (PMID 28628672)
- [INS protein co-treated with Dexamethasone co-treated with 1-Methyl-3-isobutylxanthine co-treated with Indomethacin co-treated with bisphenol A] results in increased expression of COASY mRNA (PMID 28628672)
- [INS protein co-treated with Dexamethasone co-treated with 1-Methyl-3-isobutylxanthine co-treated with Indomethacin co-treated with bisphenol F] results in decreased expression of COL12A1 mRNA (PMID 28628672)
- [INS protein co-treated with Dexamethasone co-treated with 1-Methyl-3-isobutylxanthine co-treated with Indomethacin co-treated with bisphenol S] results in decreased expression of COL12A1 mRNA (PMID 28628672)
- [Dexamethasone co-treated with 8-Bromo Cyclic Adenosine Monophosphate co-treated with 1-Methyl-3-isobutylxanthine] results in decreased expression of COL15A1 mRNA (PMID 16997883)
- [INS protein co-treated with Dexamethasone co-treated with 1-Methyl-3-isobutylxanthine co-treated with Indomethacin co-treated with bisphenol F] results in decreased expression of COL18A1 mRNA (PMID 28628672)
- [1-Methyl-3-isobutylxanthine co-treated with Dexamethasone co-treated with INS protein] inhibits the reaction [TGFB1 protein results in increased expression of COL1A1 mRNA] (PMID 26435214, 26806094)
- [1-Methyl-3-isobutylxanthine co-treated with Dexamethasone co-treated with INS protein] inhibits the reaction [TGFB1 protein results in increased expression of COL1A1 protein] (PMID 26435214, 26806094)
- NLRC5 protein inhibits the reaction [[1-Methyl-3-isobutylxanthine co-treated with Dexamethasone co-treated with INS protein] inhibits the reaction [TGFB1 protein results in increased expression of COL1A1 mRNA]] (PMID 26806094)
- NLRC5 protein inhibits the reaction [[1-Methyl-3-isobutylxanthine co-treated with Dexamethasone co-treated with INS protein] inhibits the reaction [TGFB1 protein results in increased expression of COL1A1 protein]] (PMID 26806094)
- SIRT1 protein promotes the reaction [[1-Methyl-3-isobutylxanthine co-treated with Dexamethasone co-treated with INS protein] inhibits the reaction [TGFB1 protein results in increased expression of COL1A1 protein]] (PMID 26435214)
- [INS protein co-treated with Dexamethasone co-treated with 1-Methyl-3-isobutylxanthine co-treated with Indomethacin co-treated with bisphenol S] results in increased expression of COL21A1 mRNA (PMID 28628672)
- [Dexamethasone co-treated with 8-Bromo Cyclic Adenosine Monophosphate co-treated with 1-Methyl-3-isobutylxanthine] results in decreased expression of COL4A6 mRNA (PMID 16997883)
- [INS protein co-treated with Dexamethasone co-treated with 1-Methyl-3-isobutylxanthine co-treated with Indomethacin co-treated with bisphenol A] results in decreased expression of COL4A6 mRNA (PMID 28628672)
- [INS protein co-treated with Dexamethasone co-treated with 1-Methyl-3-isobutylxanthine co-treated with Indomethacin co-treated with bisphenol A] results in decreased expression of COL6A1 mRNA (PMID 28628672)
- [INS protein co-treated with Dexamethasone co-treated with 1-Methyl-3-isobutylxanthine co-treated with Indomethacin co-treated with bisphenol S] results in decreased expression of COL6A1 mRNA (PMID 28628672)
- [Dexamethasone co-treated with 8-Bromo Cyclic Adenosine Monophosphate co-treated with 1-Methyl-3-isobutylxanthine] results in decreased expression of COL7A1 mRNA (PMID 16997883)
- [INS protein co-treated with Dexamethasone co-treated with 1-Methyl-3-isobutylxanthine co-treated with Indomethacin co-treated with bisphenol A] results in decreased expression of COL7A1 mRNA (PMID 28628672)
- [INS protein co-treated with Dexamethasone co-treated with 1-Methyl-3-isobutylxanthine co-treated with Indomethacin co-treated with bisphenol F] results in decreased expression of COL7A1 mRNA (PMID 28628672)
- [INS protein co-treated with Dexamethasone co-treated with 1-Methyl-3-isobutylxanthine co-treated with Indomethacin] results in increased expression of COL8A1 mRNA (PMID 28628672)
- [INS protein co-treated with Dexamethasone co-treated with 1-Methyl-3-isobutylxanthine co-treated with Indomethacin] results in decreased expression of COL8A2 mRNA (PMID 28628672)
- [INS protein co-treated with Dexamethasone co-treated with 1-Methyl-3-isobutylxanthine co-treated with Indomethacin co-treated with bisphenol A] results in increased expression of COLEC11 mRNA (PMID 28628672)
- [INS protein co-treated with Dexamethasone co-treated with 1-Methyl-3-isobutylxanthine co-treated with Indomethacin co-treated with bisphenol F] results in increased expression of COLEC11 mRNA (PMID 28628672)
- [INS protein co-treated with Dexamethasone co-treated with 1-Methyl-3-isobutylxanthine co-treated with Indomethacin co-treated with bisphenol S] results in increased expression of COLEC11 mRNA (PMID 28628672)
- [INS protein co-treated with Dexamethasone co-treated with 1-Methyl-3-isobutylxanthine co-treated with Indomethacin co-treated with bisphenol A] results in increased expression of COLGALT2 mRNA (PMID 28628672)
- [INS protein co-treated with Dexamethasone co-treated with 1-Methyl-3-isobutylxanthine co-treated with Indomethacin co-treated with bisphenol F] results in increased expression of COLGALT2 mRNA (PMID 28628672)
- [INS protein co-treated with Dexamethasone co-treated with 1-Methyl-3-isobutylxanthine co-treated with Indomethacin co-treated with bisphenol F] results in increased expression of COMMD1 mRNA (PMID 28628672)
- [INS protein co-treated with Dexamethasone co-treated with 1-Methyl-3-isobutylxanthine co-treated with Indomethacin co-treated with bisphenol A] results in increased expression of COMMD10 mRNA (PMID 28628672)
- [INS protein co-treated with Dexamethasone co-treated with 1-Methyl-3-isobutylxanthine co-treated with Indomethacin co-treated with bisphenol A] results in increased expression of COMMD2 mRNA (PMID 28628672)
- [INS protein co-treated with Dexamethasone co-treated with 1-Methyl-3-isobutylxanthine co-treated with Indomethacin co-treated with bisphenol F] results in increased expression of COMMD6 mRNA (PMID 28628672)
- [INS protein co-treated with Dexamethasone co-treated with 1-Methyl-3-isobutylxanthine co-treated with Indomethacin co-treated with bisphenol S] results in increased expression of COMMD6 mRNA (PMID 28628672)
- [INS protein co-treated with Dexamethasone co-treated with 1-Methyl-3-isobutylxanthine co-treated with Indomethacin co-treated with bisphenol F] results in increased expression of COPG1 mRNA (PMID 28628672)
- [INS protein co-treated with Dexamethasone co-treated with 1-Methyl-3-isobutylxanthine co-treated with Indomethacin co-treated with bisphenol A] results in decreased expression of COPS7A mRNA (PMID 28628672)
- [INS protein co-treated with Dexamethasone co-treated with 1-Methyl-3-isobutylxanthine co-treated with Indomethacin co-treated with bisphenol F] results in increased expression of COPZ1 mRNA (PMID 28628672)
- [INS protein co-treated with Dexamethasone co-treated with 1-Methyl-3-isobutylxanthine co-treated with Indomethacin co-treated with bisphenol A] results in increased expression of COPZ2 mRNA (PMID 28628672)
- [INS protein co-treated with Dexamethasone co-treated with 1-Methyl-3-isobutylxanthine co-treated with Indomethacin co-treated with bisphenol F] results in increased expression of COPZ2 mRNA (PMID 28628672)
- [INS protein co-treated with Dexamethasone co-treated with 1-Methyl-3-isobutylxanthine co-treated with Indomethacin co-treated with bisphenol S] results in decreased expression of COQ8B mRNA (PMID 28628672)
- [INS protein co-treated with Dexamethasone co-treated with 1-Methyl-3-isobutylxanthine co-treated with Indomethacin co-treated with bisphenol F] results in increased expression of CORO1C mRNA (PMID 28628672)
- [INS protein co-treated with Dexamethasone co-treated with 1-Methyl-3-isobutylxanthine co-treated with Indomethacin co-treated with bisphenol S] results in increased expression of CORO2A mRNA (PMID 28628672)
- [INS protein co-treated with Dexamethasone co-treated with 1-Methyl-3-isobutylxanthine co-treated with Indomethacin co-treated with bisphenol A] results in increased expression of CORO2B mRNA (PMID 28628672)
- [INS protein co-treated with Dexamethasone co-treated with 1-Methyl-3-isobutylxanthine co-treated with Indomethacin co-treated with bisphenol S] results in decreased expression of CORO6 mRNA (PMID 28628672)
- [INS protein co-treated with Dexamethasone co-treated with 1-Methyl-3-isobutylxanthine co-treated with Indomethacin co-treated with bisphenol A] results in decreased expression of COTL1 mRNA (PMID 28628672)
- [INS protein co-treated with Dexamethasone co-treated with 1-Methyl-3-isobutylxanthine co-treated with Indomethacin co-treated with bisphenol A] results in increased expression of COX11 mRNA (PMID 28628672)
- [INS protein co-treated with Dexamethasone co-treated with 1-Methyl-3-isobutylxanthine co-treated with Indomethacin co-treated with bisphenol F] results in increased expression of COX16 mRNA (PMID 28628672)
- [INS protein co-treated with Dexamethasone co-treated with 1-Methyl-3-isobutylxanthine co-treated with Indomethacin co-treated with bisphenol S] results in decreased expression of COX20 mRNA (PMID 28628672)
- [INS protein co-treated with Dexamethasone co-treated with 1-Methyl-3-isobutylxanthine co-treated with Indomethacin co-treated with bisphenol A] results in decreased expression of COX6B2 mRNA (PMID 28628672)
- [INS protein co-treated with Dexamethasone co-treated with 1-Methyl-3-isobutylxanthine co-treated with Indomethacin co-treated with bisphenol F] results in increased expression of COX6B2 mRNA (PMID 28628672)
- [INS protein co-treated with Dexamethasone co-treated with 1-Methyl-3-isobutylxanthine co-treated with Indomethacin co-treated with bisphenol F] results in increased expression of COX7B mRNA (PMID 28628672)
- [INS protein co-treated with Dexamethasone co-treated with 1-Methyl-3-isobutylxanthine co-treated with Indomethacin co-treated with bisphenol S] results in increased expression of COX7B mRNA (PMID 28628672)
- [INS protein co-treated with Dexamethasone co-treated with 1-Methyl-3-isobutylxanthine co-treated with Indomethacin co-treated with bisphenol A] results in decreased expression of CPAP mRNA (PMID 28628672)
- [INS protein co-treated with Dexamethasone co-treated with 1-Methyl-3-isobutylxanthine co-treated with Indomethacin co-treated with bisphenol S] results in increased expression of CPE mRNA (PMID 28628672)
- [INS protein co-treated with Dexamethasone co-treated with 1-Methyl-3-isobutylxanthine co-treated with Indomethacin co-treated with bisphenol A] results in decreased expression of CPEB2 mRNA (PMID 28628672)
- [INS protein co-treated with Dexamethasone co-treated with 1-Methyl-3-isobutylxanthine co-treated with Indomethacin co-treated with bisphenol F] results in decreased expression of CPEB2 mRNA (PMID 28628672)
- [INS protein co-treated with Dexamethasone co-treated with 1-Methyl-3-isobutylxanthine co-treated with Indomethacin co-treated with bisphenol S] results in decreased expression of CPEB2 mRNA (PMID 28628672)
- [INS protein co-treated with Dexamethasone co-treated with 1-Methyl-3-isobutylxanthine co-treated with Indomethacin co-treated with bisphenol A] results in decreased expression of CPED1 mRNA (PMID 28628672)
- [INS protein co-treated with Dexamethasone co-treated with 1-Methyl-3-isobutylxanthine co-treated with Indomethacin co-treated with bisphenol F] results in decreased expression of CPED1 mRNA (PMID 28628672)
- [INS protein co-treated with Dexamethasone co-treated with 1-Methyl-3-isobutylxanthine co-treated with Indomethacin co-treated with bisphenol A] results in decreased expression of CPT1A mRNA (PMID 28628672)
- [INS protein co-treated with Dexamethasone co-treated with 1-Methyl-3-isobutylxanthine co-treated with Indomethacin co-treated with bisphenol S] results in decreased expression of CPT1A mRNA (PMID 28628672)
- [INS protein co-treated with Dexamethasone co-treated with 1-Methyl-3-isobutylxanthine co-treated with Indomethacin co-treated with bisphenol A] results in decreased expression of CPTP mRNA (PMID 28628672)
- [INS protein co-treated with Dexamethasone co-treated with 1-Methyl-3-isobutylxanthine co-treated with Indomethacin co-treated with bisphenol A] results in increased expression of CPZ mRNA (PMID 28628672)
- [INS protein co-treated with Dexamethasone co-treated with 1-Methyl-3-isobutylxanthine co-treated with Indomethacin co-treated with bisphenol F] results in increased expression of CRABP2 mRNA (PMID 28628672)
- [INS protein co-treated with Dexamethasone co-treated with 1-Methyl-3-isobutylxanthine co-treated with Indomethacin co-treated with bisphenol F] results in increased expression of CRADD mRNA (PMID 28628672)
- 1-Methyl-3-isobutylxanthine results in increased phosphorylation of and results in increased activity of CREB1 protein (PMID 29179997)
- [INS protein co-treated with Dexamethasone co-treated with 1-Methyl-3-isobutylxanthine co-treated with Indomethacin co-treated with bisphenol A] results in increased expression of CREBRF mRNA (PMID 28628672)
- [INS protein co-treated with Dexamethasone co-treated with 1-Methyl-3-isobutylxanthine co-treated with Indomethacin] results in increased expression of CRISPLD2 mRNA (PMID 28628672)
- [INS protein co-treated with Dexamethasone co-treated with 1-Methyl-3-isobutylxanthine co-treated with Indomethacin co-treated with bisphenol F] results in decreased expression of CRK mRNA (PMID 28628672)
- [INS protein co-treated with Dexamethasone co-treated with 1-Methyl-3-isobutylxanthine co-treated with Indomethacin co-treated with bisphenol F] results in increased expression of CRNDE mRNA (PMID 28628672)
- [INS protein co-treated with Dexamethasone co-treated with 1-Methyl-3-isobutylxanthine co-treated with Indomethacin co-treated with bisphenol S] results in decreased expression of CRTC2 mRNA (PMID 28628672)
- [INS protein co-treated with Dexamethasone co-treated with 1-Methyl-3-isobutylxanthine co-treated with Indomethacin co-treated with bisphenol A] results in increased expression of CRY2 mRNA (PMID 28628672)
- [INS protein co-treated with Dexamethasone co-treated with 1-Methyl-3-isobutylxanthine co-treated with Indomethacin co-treated with bisphenol A] results in decreased expression of CSAD mRNA (PMID 28628672)
- [INS protein co-treated with Dexamethasone co-treated with 1-Methyl-3-isobutylxanthine co-treated with Indomethacin co-treated with bisphenol S] results in decreased expression of CSAD mRNA (PMID 28628672)
- [INS protein co-treated with Dexamethasone co-treated with 1-Methyl-3-isobutylxanthine co-treated with Indomethacin] results in increased expression of CSAD mRNA (PMID 28628672)
- [INS protein co-treated with Dexamethasone co-treated with 1-Methyl-3-isobutylxanthine co-treated with Indomethacin] results in decreased expression of CSRP2 mRNA (PMID 28628672)
- [INS protein co-treated with Dexamethasone co-treated with 1-Methyl-3-isobutylxanthine co-treated with Indomethacin co-treated with bisphenol A] results in increased expression of CST5 mRNA (PMID 28628672)
- [INS protein co-treated with Dexamethasone co-treated with 1-Methyl-3-isobutylxanthine co-treated with Indomethacin co-treated with bisphenol F] results in increased expression of CST5 mRNA (PMID 28628672)
- [Dexamethasone co-treated with 8-Bromo Cyclic Adenosine Monophosphate co-treated with 1-Methyl-3-isobutylxanthine] results in decreased expression of CST6 mRNA (PMID 16997883)
- [INS protein co-treated with Dexamethasone co-treated with 1-Methyl-3-isobutylxanthine co-treated with Indomethacin co-treated with bisphenol S] results in increased expression of CSTA mRNA (PMID 28628672)
- [INS protein co-treated with Dexamethasone co-treated with 1-Methyl-3-isobutylxanthine co-treated with Indomethacin co-treated with bisphenol A] results in increased expression of CSTF1 mRNA (PMID 28628672)
- [INS protein co-treated with Dexamethasone co-treated with 1-Methyl-3-isobutylxanthine co-treated with Indomethacin co-treated with bisphenol F] results in increased expression of CSTF1 mRNA (PMID 28628672)
- [INS protein co-treated with Dexamethasone co-treated with 1-Methyl-3-isobutylxanthine co-treated with Indomethacin co-treated with bisphenol F] results in increased expression of CSTF3 mRNA (PMID 28628672)
- [INS protein co-treated with Dexamethasone co-treated with 1-Methyl-3-isobutylxanthine co-treated with Indomethacin co-treated with bisphenol F] results in decreased expression of CTBP2 mRNA (PMID 28628672)
- [INS protein co-treated with Dexamethasone co-treated with 1-Methyl-3-isobutylxanthine co-treated with Indomethacin co-treated with bisphenol F] results in decreased expression of CTDSPL mRNA (PMID 28628672)
- [INS protein co-treated with Dexamethasone co-treated with 1-Methyl-3-isobutylxanthine co-treated with Indomethacin co-treated with bisphenol F] results in increased expression of CTNNB1 mRNA (PMID 28628672)
- [INS protein co-treated with Dexamethasone co-treated with 1-Methyl-3-isobutylxanthine co-treated with Indomethacin co-treated with bisphenol S] results in increased expression of CTNNB1 mRNA (PMID 28628672)
